Reaction: NAD+ + (S)-(+)-2-Butanol <-> NADH + H+ + 2-Butanone (SABIO-RK)
MetaNetX Reaction: MNXR130023

Drosophila lebanonensis: alcohol dehydrogenase (EC 1.1.1.1).
  - (S)-(+)-2-Butanol + NAD+ => 2-Butanone + H+ + NADH; recombinant; pH 9.5, 23.5 °C; Km((S)-(+)-2-Butanol) 0.00048 M, concentration((S)-(+)-2-Butanol) 5e-05 to 0.1 M, kcat 6.8 s^-1, concentration(NAD+) 0.0005 M, kcat/Km((S)-(+)-2-Butanol) 1.42e+04 M^-1 s^-1